Defective SLC34A2 causes PALM

Organism: Homo sapiens
Source: Reactome R-HSA-5687583

Part of: Diseases associated with surfactant metabolism

The human gene SLC34A2 encodes NaPi-2b which is abundantly expressed in lung and to a lesser degree in epithelia of other tissues including small intestine, pancreas, prostate, and kidney. In the lung, SLC34A2 is expressed only in alveolar type II cells, which are responsible for surfactant production, so it is proposed that it uptakes liberated phosphate from the alveolar fluid for surfactant production. SLC34A2 cotransports divalent phosphate (HPO4(2-)) with three Na+ ions (electrogenic transport) from the extracellular region into alveolar type II cells. Defects in SLC34A2 can cause pulmonary alveolar microlithiasis (PALM; MIM:265100), a rare disease characterised by the deposition of calcium phosphate microliths (tiny, roundish corpuscles) throughout the lung. Most patients remain asymptomatic for years or decades, the disease following a long-term, progressive course resulting in slow deterioration of lung functions. PALM can result in a potentially lethal disease (Yin et al. 2013, Ferreira Francisco et al. 2013, Whitsett et al. 2015).
PMID: 25621661, 23164546, 23183116

Steps:

Step 1. Defective SLC34A2 does not cotransport HPO4(2-), 3Na+ from extracellular region to cytosol
The human gene SLC34A2 encodes NaPi-2b which is abundantly expressed in lung and to a lesser degree in epithelia of other tissues including small intestine, pancreas, prostate, and kidney. In the lung, SLC34A2 is expressed only in alveolar type II cells, which are responsible for surfactant production, so it is proposed that it uptakes liberated phosphate from the alveolar fluid for surfactant production. SLC34A2 cotransports divalent phosphate (HPO4(2-)) with three Na+ ions (electrogenic transport) from the extracellular region into alveolar type II cells. Defects in SLC34A2 can cause pulmonary alveolar microlithiasis (PALM; MIM:265100), a rare disease characterised by the deposition of calcium phosphate microliths (tiny, roundish corpuscles) throughout the lung. Most patients remain asymptomatic for years or decades, the disease following a long-term, progressive course resulting in slow deterioration of lung functions. Mutations leading to PALM include Q76*, G106R, V448*, K304* and Q486* (Corut et al. 2006, Yin et al. 2013, Proesmans et al. 2012).
Failed reaction: it does not take place, and no products form. Normal inputs: 3 Na+ + Pi
Takes place in: extracellular region
Defective catalyst: SLC34A2 mutants [plasma membrane], lacking its normal sodium:phosphate symporter activity
Where:
  SLC34A2 mutants = any of SLC34A2 G106R, SLC34A2 K304*, SLC34A2 Q486*, SLC34A2 Q76*, SLC34A2 V448*
PMID: 23164546, 22311166, 16960801

Participating genes (1): SLC34A2